MNXR118730: reaction in the MetaNetX namespace

Reaction: uridine + phosphate = uridine 2'-phosphate + H2O
Mass and charge balanced.
Compounds:
- uridine (MNXM1103104; chebi:16704), C9H12N2O6, charge 0, SMILES O=C1C=CN([C@@H]2O[C@H](CO)[C@@H](O)[C@H]2O)C(=O)N1
- phosphate (MNXM9; chebi:43474), HO4P, charge -2, SMILES [H]OP(=O)([O-])[O-]
- uridine 2'-phosphate (MNXM13238; chebi:77802), C9H11N2O9P, charge -2, SMILES O=C1C=CN([C@@H]2O[C@H](CO)[C@@H](O)[C@H]2OP(=O)([O-])[O-])C(=O)N1
- H2O (WATER; mnx:WATER), H2O, charge 0, SMILES [H]O[H]
EC numbers: 3.1.3

The same reaction in each source database:
- MetaCyc RXN-14510: uridine 2'-monophosphate + H2O => uridine + phosphate
- Rhea 37355: uridine 2'-phosphate + H2O = uridine + phosphate
- ModelSEED rxn43168: H2O + Uridine 2'-phosphate = Phosphate + Uridine
